# calcium release-activated calcium channel protein 1
KEGG ortholog K16056
Symbol: ORAI1

[Pathways]
Calcium signaling pathway (map04020)
cAMP signaling pathway (map04024)
Platelet activation (map04611)
Renin secretion (map04924)
Aldosterone synthesis and secretion (map04925)
Cortisol synthesis and secretion (map04927)
Cushing syndrome (map04934)
Primary immunodeficiency (map05340)

[Diseases]
Combined immunodeficiency (H00093)
Tubular aggregate myopathy (H02258)

[Functional classification]
KEGG Orthology (KO) > Brite Hierarchies > Protein families: signaling and cellular processes > Ion channels
Ion channels > Other channels > Calcium channel, calcium release-activated (Orai)

[Genes in model organisms]
Homo sapiens (human): ORAI1
Mus musculus (house mouse): Orai1
Drosophila melanogaster (fruit fly): Orai
Caenorhabditis elegans (nematode): orai-1
Rattus norvegicus (rat): Orai1
Danio rerio (zebrafish): orai1b, orai1a

[Cross-references]
GO: 0015279
TC: 1.A.52.1.1 1.A.52.2 1.A.52.3

[References]
Feske S et al. A mutation in Orai1 causes immune deficiency by abrogating CRAC channel function. Nature 441:179-85 (2006) doi:10.1038/nature04702
